Reaction: Gluconate <-> Gluconate (SABIO-RK)

Escherichia coli: enzyme. Source: Cloning and molecular genetic characterization of the Escherichia coli gntR, gntK, and gntU genes of GntI, the main system for gluconate metabolism (PMID 8655507).
  Gluconate => Gluconate; rate law Biphasic; pH 6.8, 30 °C; concentration(Gluconate) 0 to 0.0008 M, Km(Gluconate) 3.2e-05 M
Escherichia coli: enzyme, gntU (P0AC96). Source: Cloning and molecular genetic characterization of the Escherichia coli gntR, gntK, and gntU genes of GntI, the main system for gluconate metabolism (PMID 8655507).
  Gluconate => Gluconate; rate law Michaelis-Menten; recombinant; pH 6.8, 30 °C; Km(Gluconate) 0.000212 M, concentration(Gluconate) 0 to 0.0008 M, Vmax 1.15e-06 mol s^-1 g^-1